Pathway: tRNA-queuosine biosynthesis
Organism: Enterobacter sp. (strain 638)

Class: tRNA modification

Member: S-adenosylmethionine:tRNA ribosyltransferase-isomerase, gene queA (Ent638_0874), UniProt A4W778, EC 2.4.99.17
  7-aminomethyl-7-carbaguanosine(34) in tRNA + S-adenosyl-L-methionine = epoxyqueuosine(34) in tRNA + adenine + L-methionine + 2 H(+) [RHEA:32155]
  Location: Cytoplasm
  Function: Transfers and isomerizes the ribose moiety from AdoMet to the 7-aminomethyl group of 7-deazaguanine (preQ1-tRNA) to give epoxyqueuosine (oQ-tRNA).
  Evidence for the pathway: by sequence model
Member: Queuine tRNA-ribosyltransferase, gene tgt (Ent638_0875), UniProt A4W779, EC 2.4.2.29
  7-aminomethyl-7-carbaguanine + guanosine(34) in tRNA = 7-aminomethyl-7-carbaguanosine(34) in tRNA + guanine [RHEA:24104]
  Cofactors: Zn(2+)
  Function: Catalyzes the base-exchange of a guanine (G) residue with the queuine precursor 7-aminomethyl-7-deazaguanine (PreQ1) at position 34 (anticodon wobble position) in tRNAs with GU(N) anticodons (tRNA-Asp, -Asn, -His and -Tyr). Catalysis occurs through a double-displacement mechanism. The nucleophile active site attacks the C1' of nucleotide 34 to detach the guanine base from the RNA, forming a covalent enzyme-RNA intermediate. The proton acceptor active site deprotonates the incoming PreQ1, allowing a nucleophilic attack on the C1' of the ribose to form the product. After dissociation, two additional enzymatic reactions on the tRNA convert PreQ1 to queuine (Q), resulting in the hypermodified nucleoside queuosine (7-(((4,5-cis-dihydroxy-2-cyclopenten-1-yl)amino)methyl)-7-deazaguanosine).
  Evidence for the pathway: by sequence model
